chromic oxide
Cricetulus griseus, Comparative Toxicogenomics Database, MeSH C023600

Chromic oxide results in increased mutagenesis of gene:
- HPRT1 (PMID 1423875)
